Organism: Homo sapiens

Receptors in cell-cell communication lists:
1. ITGAV (Integrin alpha-V): listed by ConnectomeDB2025, LIANA consensus, NicheNet v2, connectomeDB2020; secreted ligand; PMID 30550785
2. ITGB5 (Integrin beta-5): listed by ConnectomeDB2025, LIANA consensus, NicheNet v2, connectomeDB2020; secreted ligand; PMID 30550785

Ligand: FNDC5
Protein name: Fibronectin type III domain-containing protein 5